A compound

## Properties
* Formula: C21H29N3O
* Exact mass: 339.2311
* Mol weight: 339.4745

This compound is Disopyramide.
KEGG compound C06965

## Comment
* Same as: D00303

## Cross-references
* CAS: 3737-09-5
* PubChem: 9179
* ChEBI: 4657
* NIKKAJI: J3.408H
